acetohydroxybutanoate synthase / acetolactate synthase 2

Organism: Escherichia coli K-12

Reactions catalysed
2-Ketobutyric acid + Hydrogen Ion + Pyruvic acid => Carbon dioxide + (S)-2-Aceto-2-hydroxybutanoic acid
Pyruvic acid => Carbon dioxide + 2-Acetolactate 

Subunits
Acetolactate synthase isozyme 1 large subunit (ilvB, UniProt P08142), 2 copies, EC 2.2.1.6. Involved in magnesium ion binding. 2 pyruvate = 2-acetolactate + CO(2).
Acetolactate synthase isozyme 1 small subunit (ilvN, UniProt P0ADF8), 2 copies, EC 2.2.1.6. Involved in amino acid binding. 2 pyruvate = 2-acetolactate + CO(2).